SiaR regulon
Pasteurella multocida subsp. multocida str. Pm70, RegPrecise 3

Biological process: Sialic acid utilization
Effector: Glucosamine-6-phosphate
Regulator family: RpiR
Regulator locus tag: PM1714
Regulog: SiaR - Pasteurellales
Regulator type: Transcription factor
Regulation mode: repressor (activator)
Size: 10 genes in 3 operons
Method: comparative genomics reconstruction; positions are relative to the first gene's start codon

Regulated operons:
- nagB-nagA. Site: ATTGAAAAAAAAATTGATG at -99 (score 4.1). Genes: nagB (PM0875): Glucosamine-6-phosphate deaminase (EC 3.5.99.6); nagA (PM0874): N-acetylglucosamine-6-phosphate deacetylase (EC 3.5.1.25).
- siaP-siaT-nanM. Site: TATGAAATAAAACTTCATT at -125 (score 5.5). Genes: siaP (PM1709): Sialic acid-binding periplasmic protein SiaP (N-acetylneuraminic-binding protein) (Neu5Ac-binding protein)(Extracytoplasmic solute receptor protein siaP); siaT (PM1708): TRAP-type transport system, large permease component, N-acetylneuraminate transporter / TRAP-type transport system, small permease component, N-acetylneuraminate transporter; nanM (PM1707): Sialic acid-induced transmembrane protein YjhT(NanM), possible mutarotase.
- nanE-nanK-yhcH-siaR-nanA. Site: ATTGGAGTCAATCTTCTTT at -43 (score 4.6). Genes: nanE (PM1711): N-acetylmannosamine-6-phosphate 2-epimerase (EC 5.1.3.9); nanK (PM1712): N-acetylmannosamine kinase (EC 2.7.1.60); yhcH (PM1713): Uncharacterized protein yhcH; siaR (PM1714): Sialic acid utilization regulator, RpiR family; nanA (PM1715): N-acetylneuraminate lyase (EC 4.1.3.3).
